One subsystem of Recon3D, a genome-scale metabolic model of Homo sapiens: 16 reactions and 16 genes.

reaction | equation | compartment | EC | gene rule | PMID
Glutathione oxidoreductase | Oxidized glutathione + H+ + Nicotinamide adenine dinucleotide phosphate - reduced → 2 Reduced glutathione + Nicotinamide adenine dinucleotide phosphate | mitochondria | 1.8.1.7 | GSR | -
L-aspartase | L-Aspartate → Fumarate + Ammonium | cytosol | 4.3.1.1 | FH | -
L-alanine transaminase | 2-Oxoglutarate + L-Alanine ⇌ L-Glutamate + Pyruvate | cytosol | 2.6.1.2 | GPT or GPT2 | -
Glutamine synthetase | ATP + L-Glutamate + Ammonium → ADP + L-Glutamine + H+ + Phosphate | cytosol | 6.3.1.2 | GLUL or LGSN | -
Glutaminase | L-Glutamine + H2O → L-Glutamate + Ammonium | cytosol | 6.3.5.2, 4.3.3.6, 6.3.5.5, 1.4.7.1, 6.3.5.4, 3.5.1.2, 6.3.4.2, 1.4.1.13, 3.5.1.38 | GLS2 | -
Glutamate Decarboxylase | L-Glutamate + H+ → 4-Aminobutanoate + CO2 | cytosol | 4.1.1.15 | GAD1 or GAD2 or GAD1 | -
Carbamoyl-phosphate synthase (ammonia) (mitochondria | 2 ATP + Bicarbonate + Ammonium → 2 ADP + Carbamoyl phosphate + 2 H+ + Phosphate | mitochondria | 6.3.4.16, 6.3.5.5 | CPS1 or CPS1 | -
Glutaminase (mitochondrial) | L-Glutamine + H2O → L-Glutamate + Ammonium | mitochondria | 6.3.5.2, 4.3.3.6, 6.3.5.5, 1.4.7.1, 6.3.5.4, 3.5.1.2, 6.3.4.2, 1.4.1.13, 3.5.1.38 | GLS or GLS2 or GLS2 | -
4-aminobutyrate transaminase, reversible (mitochondrial) | 4-Aminobutanoate + 2-Oxoglutarate ⇌ L-Glutamate + Succinic semialdehyde | mitochondria | 2.6.1.19 | ABAT or ABAT | -
Glutamate dehydrogenase, mitochondria | L-Glutamate + H2O + Nicotinamide adenine dinucleotide ⇌ 2-Oxoglutarate + H+ + Nicotinamide adenine dinucleotide - reduced + Ammonium | mitochondria | 1.4.1.3, 1.4.1.2, 1.4.1.4 | GLUD2 or GLUD1 | -
Glutamate dehydrogenase (NADP), mitochondrial | L-Glutamate + H2O + Nicotinamide adenine dinucleotide phosphate ⇌ 2-Oxoglutarate + H+ + Nicotinamide adenine dinucleotide phosphate - reduced + Ammonium | mitochondria | 1.4.1.13, 1.4.1.3, 1.4.1.4 | GLUD2 or GLUD1 | -
Succinate-semialdehyde:NAD+ oxidoreductase, mitochondria | H2O + Nicotinamide adenine dinucleotide + Succinic semialdehyde ⇌ 2 H+ + Nicotinamide adenine dinucleotide - reduced + Succinate | mitochondria | 1.2.1.16, 1.2.1.24 | ALDH5A1 | -
Formation of 4-Hydroxy-Butyrate | H+ + Nicotinamide adenine dinucleotide - reduced + Succinic semialdehyde → 4-Hydroxy-Butyrate + Nicotinamide adenine dinucleotide | mitochondria | - | - | -
Succinate-semialdehyde:NADP+ oxidoreductase Glutamate metabolism / Tyrosine metabolism / Butanoate metabolism EC:1.2.1.16 | H2O + Nicotinamide adenine dinucleotide phosphate + Succinic semialdehyde → 2 H+ + Nicotinamide adenine dinucleotide phosphate - reduced + Succinate | mitochondria | 1.2.1.79, 1.2.1.16 | - | -
Glutathione oxidoreductase | Oxidized glutathione + H+ + Nicotinamide adenine dinucleotide phosphate - reduced → 2 Reduced glutathione + Nicotinamide adenine dinucleotide phosphate | cytosol | 1.8.1.7 | GSR | -
1 pyrroline 5 carboxylate dehydrogenase  mitochondrial | 1-Pyrroline-5-carboxylate + 2 H2O + Nicotinamide adenine dinucleotide → L-Glutamate + H+ + Nicotinamide adenine dinucleotide - reduced | mitochondria | 1.5.1.12, 1.2.1.88 | ALDH4A1 or ALDH4A1 | -

Genes: ABAT, GSR, ALDH5A1, FH, GPT, GPT2, CPS1, GLUL, LGSN, GAD1, GAD2, GLUD2, GLUD1, GLS, GLS2, ALDH4A1

Subsystem: Glutamate metabolism